MNXR132307: thermolysin

Reaction: L-Leucyl-L-alanine (MNXM1371085) + Benzyloxycarbonyl-Ala (MNXM164579) = Benzyloxycarbonyl-Ala-Leu-Ala (MNXM167181) + H2O (WATER)
Not balanced or not checked.
EC numbers: 3.4.24.27 (thermolysin); 3.4.24.28 (bacillolysin)

The same reaction in each source database:
- SABIO-RK 13756: H2O + Benzyloxycarbonyl-Ala-Leu-Ala = Leu-Ala + Benzyloxycarbonyl-Ala
